A human gene variant entry

## Variations
- mutations; OmimVar: 612107

## Networks
- Neuroactive ligand signaling (nt06544)

## Diseases
- Porokeratosis (H01933)

The variant described above: SLC17A9 mutation
KEGG variant 63910v1, Homo sapiens
Type: Loss of function
Gene: SLC17A9  voltage-gated purine nucleotide uniporter SLC17A9 isoform 1

## References
- Cui H et al. Exome sequencing identifies SLC17A9 pathogenic gene in two Chinese pedigrees with disseminated superficial actinic porokeratosis. J Med Genet 51:699-704 (2014) doi:10.1136/jmedgenet-2014-102486
